Murein Biosynthesis in Escherichia coli O26:H11 str. 11368
Subsystem of iECO26_1355, a genome-scale metabolic model of Escherichia coli O26:H11 str. 11368. It holds 15 reactions and 10 genes.

reaction | equation | compartment | EC | gene rule | PMID
MPTG: Murein polymerizing transglycosylase | 2 Undecaprenyl-diphospho-N-acetylmuramoyl-(N-acetylglucosamine)-L-ala-D-glu-meso-2,6-diaminopimeloyl-D-ala-D-ala [cytosol] => 2 H+ [cytosol] + Two linked disacharide pentapeptide murein units (uncrosslinked, middle of chain) [periplasm] + 2 Undecaprenyl diphosphate [cytosol] | several | - | (mrcA and mviN) or (mrcB and mviN) or (mviN and pbpC) | -
MCTP1App: Murein crosslinking transpeptidase 1A:(A2pm->D-ala) (periplasm) | Two linked disacharide pentapeptide murein units (uncrosslinked, middle of chain) => D-Alanine + Two disacharide linked murein units, pentapeptide crosslinked tetrapeptide (A2pm->D-ala) (middle of chain) | periplasm | - | ftsI or mrdA or mrcB or mrcA | -
MDDCP1pp: Murein D,D-carboxypeptidase (murein5px4p) (periplasm) | H2O + Two disacharide linked murein units, pentapeptide crosslinked tetrapeptide (A2pm->D-ala) (middle of chain) => D-Alanine + Two disacharide linked murein units, tetrapeptide corsslinked tetrapeptide (A2pm->D-ala) (middle of chain) | periplasm | 3.4.16.4 | dacA or dacB or dacC or dacD | -
MLDCP1App: Murein L,D-carboxypeptidase (murein5px4p) (periplasm) | H2O + Two disacharide linked murein units, pentapeptide crosslinked tetrapeptide (A2pm->D-ala) (middle of chain) => D-Alanyl-D-alanine + Two disacharide linked murein units, tripeptide crosslinked tetrapeptide (A2pm->D-ala) (middle of chain) | periplasm | 3.4.17.13 | - | -
MCTP1Bpp: Murein crosslinking transpeptidase 1B:(A2pm->A2pm) (periplasm) | Two linked disacharide pentapeptide murein units (uncrosslinked, middle of chain) => D-Alanyl-D-alanine + Two disacharide linked murein units, pentapeptide corsslinked tripeptide (A2pm->A2pm) (middle of chain) | periplasm | - | mrcB or mrcA | -
MLDCP3App: Murein L,D-carboxypeptidase (murein5px3p) (periplasm) | H2O + Two disacharide linked murein units, pentapeptide corsslinked tripeptide (A2pm->A2pm) (middle of chain) => D-Alanyl-D-alanine + Two disacharide linked murein units, tripeptide crosslinked tripeptide (A2pm->A2pm) (middle of chain) | periplasm | 3.4.17.13 | - | -
MDDCP3pp: Murein D,D-carboxypeptidase (murein5p5p) (periplasm) | H2O + Two linked disacharide pentapeptide murein units (uncrosslinked, middle of chain) => D-Alanine + Two linked disacharide pentapeptide and tetrapeptide murein units (uncrosslinked, middle of chain) | periplasm | 3.4.16.4 | dacA or dacB or dacC or dacD | -
MDDCP4pp: Murein D,D-carboxypeptidase (murein5p4p) (periplasm) | H2O + Two linked disacharide pentapeptide and tetrapeptide murein units (uncrosslinked, middle of chain) => D-Alanine + Two linked disacharide tetrapeptide murein units (uncrosslinked, middle of chain) | periplasm | 3.4.16.4 | dacA or dacB or dacC or dacD | -
MLDCP1Bpp: Murein L,D-carboxypeptidase (murein4p4p) (periplasm) | H2O + Two linked disacharide tetrapeptide murein units (uncrosslinked, middle of chain) => D-Alanine + Two linked disacharide tetrapeptide and tripeptide murein units (uncrosslinked, middle of chain) | periplasm | 3.4.17.13 | - | -
MLDCP2Bpp: Murein L,D-carboxypeptidase (murein4p3p) (periplasm) | H2O + Two linked disacharide tetrapeptide and tripeptide murein units (uncrosslinked, middle of chain) => D-Alanine + Two linked disacharide tripeptide murein units (uncrosslinked, middle of chain) | periplasm | 3.4.17.13 | - | -
MPTG2: Murein polymerizing transglycosylase 2 (three linked units) | Two linked disacharide pentapeptide murein units (uncrosslinked, middle of chain) [periplasm] + Undecaprenyl-diphospho-N-acetylmuramoyl-(N-acetylglucosamine)-L-ala-D-glu-meso-2,6-diaminopimeloyl-D-ala-D-ala [cytosol] => H+ [cytosol] + Three linked disacharide pentapeptide murein units (uncrosslinked, middle of chain) [periplasm] + Undecaprenyl diphosphate [cytosol] | several | - | (mrcA and mviN) or (mrcB and mviN) or (mviN and pbpC) | -
MCTP2App: Murein crosslinking transpeptidase 1A:(A2pm->D-ala) (periplasm) | Three linked disacharide pentapeptide murein units (uncrosslinked, middle of chain) => 2 D-Alanine + Three disacharide linked murein units (pentapeptide crosslinked tetrapeptide (A2pm->D-ala) tetrapeptide corsslinked tetrapeptide (A2pm->D-ala)) (middle of chain) | periplasm | - | ftsI or mrdA or mrcA or mrcB | -
MDDCP2pp: Murein D,D-carboxypeptidase (murein5px4px4p) (periplasm) | H2O + Three disacharide linked murein units (pentapeptide crosslinked tetrapeptide (A2pm->D-ala) tetrapeptide corsslinked tetrapeptide (A2pm->D-ala)) (middle of chain) => D-Alanine + Three disacharide linked murein units (tetrapeptide crosslinked tetrapeptide (A2pm->D-ala) & tetrapeptide corsslinked tetrapeptide (A2pm->D-ala)) (middle of chain) | periplasm | 3.4.16.4 | dacA or dacB or dacC or dacD | -
MLDCP2App: Murein L,D-carboxypeptidase (murein5p5p) (periplasm) | H2O + Two linked disacharide pentapeptide murein units (uncrosslinked, middle of chain) => D-Alanyl-D-alanine + Two linked disacharide pentapeptide and tripeptide murein units (uncrosslinked, middle of chain) | periplasm | 3.4.17.13 | - | -
MDDCP5pp: Murein D,D-carboxypeptidase (murein5p3p) (periplasm) | H2O + Two linked disacharide pentapeptide and tripeptide murein units (uncrosslinked, middle of chain) => D-Alanine + Two linked disacharide tetrapeptide and tripeptide murein units (uncrosslinked, middle of chain) | periplasm | 3.4.16.4 | dacA or dacB or dacC or dacD | -

Genes: ftsI, mrdA, mrcB, mrcA, dacA, dacB, dacC, dacD, mviN, pbpC